Ligand: Gja8
Organism: Mus musculus
Protein name: Gap junction alpha-8 protein

Receptors in cell-cell communication lists:
1. Gja8 (Gap junction alpha-8 protein): listed by NeuronChatDB; Gap-junction-protein